Automatic matches of the figure's words to Homo sapiens gene names (unchecked): MTOR, TGFB1, SMAD2, TGFB3, RPTOR, TGFB2

Caption: Schematic mechanism of CTGF induction in CF lung epithelial cells. Increased expression of miR-155 in CF cells suppresses RPTOR, a direct target of miR-155. Suppression of RPTOR, by elevated miR-155 expression in CF cells or pharmacologically by rapamycin stimulates TGF-β signaling pathway through SMAD2 phosphorylation, and promotes upregulation of CTGF. Consistently, pharmacological inhibition of TGF-β signaling (by SB431542) also results in suppression of CTGF.
Paper: RPTOR, a novel target of miR-155, elicits a fibrotic phenotype of cystic fibrosis lung epithelium by upregulating CTGF. Motohiro Tsuchiya, et al. RNA Biol. 2016 Sep;13(9):837-847. PMC5013987, F10
Pathway figure: Schematic mechanism of CTGF induction in CF lung epithelial cells
